MNXR162147: Phospholipase D (18:1(9Z)/18:3(9Z,12Z,15Z)) (phosphatidylcholine)

Reaction: 1-9-octadecenoyl-2-9,12,15-octadecatrienoyl-sn-glycerol-3-phosphate + choline = Phosphatidylcholine(18:1(9Z)/18:3(9Z,12Z,15Z)) + H2O
Not balanced or not checked.

The same reaction in each source database:
- BiGG PLDPC_OLE_ALNA_c (Phospholipase D (18:1(9Z)/18:3(9Z,12Z,15Z)) (phosphatidylcholine)): Choline C5H14NO + H+ + 1-9-octadecenoyl-2-9,12,15-octadecatrienoyl-sn-glycerol-3-phosphate = H2O H2O + Phosphatidylcholine(18:1(9Z)/18:3(9Z,12Z,15Z))
